Reactions of EC class 6.1.3 outside named pathways (BKMS-react)

1. (2R,3S)-2-dodecyl-3-hydroxyhexadecanoate + ATP = 3-dodecyl-4-tridecyloxetan-2-one + AMP + diphosphate
   enzyme: olefin beta-lactone synthetase (EC 6.1.3.1)
   note: natural substrates
   ids: MetaCyc RXN-18553
2. (2R,3S)-2-decyl-3-hydroxytetradecanoate + ATP = 3-decyl-4-undecyloxetan-2-one + AMP + diphosphate
   enzyme: olefin beta-lactone synthetase (EC 6.1.3.1)
   note: natural substrates
   ids: MetaCyc RXN-18572
3. (2R,3S)-2-octyl-3-hydroxydodecanoate + ATP = 4-nonyl-3-octyl-oxetan-2-one + AMP + diphosphate
   enzyme: olefin beta-lactone synthetase (EC 6.1.3.1)
   note: natural substrates
   ids: MetaCyc RXN-18573
4. (2R,3S)-2-hexyl-3-hydroxydecanoate + ATP = 3-hexyl-4-septyloxetan-2-one + AMP + diphosphate
   enzyme: olefin beta-lactone synthetase (EC 6.1.3.1)
   note: natural substrates
   ids: MetaCyc RXN-18574
5. ATP + (2R)-2-[(1R)-1-hydroxydecyl]decanoic acid = AMP + diphosphate + trans-3-octyl-4-nonyloxetan-2-one
   enzyme: olefin beta-lactone synthetase (EC 6.1.3.1)
   note: natural substrates
   ids: BRENDA BS440154
6. ATP + (2S)-2-[(1R)-1-hydroxydecyl]decanoic acid = AMP + diphosphate + cis-3-octyl-4-nonyloxetan-2-one
   enzyme: olefin beta-lactone synthetase (EC 6.1.3.1)
   note: natural substrates
   ids: BRENDA BS440155